MNXR152417: (gibberellin-44),2-oxoglutarate:oxygen oxidoreductase

Reaction: 2-oxoglutarate (MNXM1368744) + O2 (MNXM735438) + gibberellin A15 (MNXM739776) = CO2 (MNXM13) + succinate (MNXM25) + gibberellin A24 (MNXM733709) + H2O (WATER)
Mass and charge balanced.
EC numbers: 1.14.11; 1.14.11.-; 1.14.11.12 (gibberellin-44 dioxygenase); 1.14.20

The same reaction in each source database:
- KEGG R06323 ((gibberellin-44),2-oxoglutarate:oxygen oxidoreductase): Gibberellin A15 open lactone + 2-Oxoglutarate + Oxygen <=> Gibberellin A24 + Succinate + CO2 + H2O
- MetaCyc RXN1F-163: gibberellin A15 (open lactone form) + 2-oxoglutarate + dioxygen => gibberellin A24 + succinate + CO2 + H2O
- Rhea 60780: gibberellin A15 + 2-oxoglutarate + O2 = gibberellin A24 + succinate + CO2 + H2O
- SABIO-RK 5905: O2 + 2-Oxoglutarate + Gibberellin A15 = H2O + CO2 + Succinate + Gibberellin A24
- ModelSEED rxn04196 ((gibberellin-44),2-oxoglutarate:oxygen oxidoreductase; R06323): O2 + 2-Oxoglutarate + Gibberellin A15 open lactone = H2O + CO2 + Succinate + Gibberellin A24
- ModelSEED rxn26510 (RXN1F-163.c; (gibberellin-44),2-oxoglutarate:oxygen oxidoreductase): O2 + 2-Oxoglutarate + Gibberellin A15 open lactone = H2O + CO2 + Succinate + Gibberellin A24
